Pathway: pentose phosphate pathway
Organism: Lodderomyces elongisporus (strain ATCC 11503 / CBS 2605 / JCM 1781 / NBRC 1676 / NRRL YB-4239) (Yeast) (Saccharomyces elongisporus)

Class: Carbohydrate degradation

Sub-pathway: D-ribose 5-phosphate from D-ribulose 5-phosphate (non-oxidative stage)
Step 1 of 1: Ribose-5-phosphate isomerase, gene RKI1, UniProt A5DXV6, EC 5.3.1.6
  aldehydo-D-ribose 5-phosphate = D-ribulose 5-phosphate [RHEA:14657]
  Location: Cytoplasm
